Protein: CENATAC (centrosomal AT-AC splicing factor)
Species: Homo sapiens
Database: PhosphoSitePlus regulatory sites
UniProt: Q86UT8

Modified sites with a known effect (1):
- K31 acetylation: RKHQRQLkEALERLL | domain CCDC84 | function: molecular association, regulation | note: acetylated CCDC84 promotes HsSAS-6 ubiquitination by enhancing the binding af?nity of HsSAS-6 for Cdh1; regulates centrosome number | PMID 31722219
